Atg_stress_v10 (GINsim logical model, repository saran-pankaew/autophagy) (part 1 of 2)


Species
- Apoptosis: levels 0-1. Ok
- Proliferation: levels 0-1
- O_stress: levels 0-1; fixed
- Growth_factor: levels 0-1; fixed
- TNF_receptor and trail receptor: symbol TNF_R_or_DR; levels 0-1; fixed
- AA_Starvation: levels 0-1; fixed
- Nrf2: symbol NFE2L2; levels 0-1. NFE2L2   Keap1 [1,max] ; negative Fact : Direct interaction between Nrf2 and Keap1. Interaction leads to ubiquitination and degradation of Nrf2. Organism : N/A Personnal comment : A lot of diverse experimental data comfirm this interaction. Confidence : 9.9/10  GSK-3 [1,max] ; negative β-TrCP [1,max] ; negative SCF_C [1,max] ; negative Fact : Nrf2 est phosphorilé par GSK-3, ce qui permet sa dégradation par le complexe B-TrCP+SCF_E3. Tout cela indépendament de Keap1. Organism : HEK293 Confidence : 8/10  "SCF/{beta}-TrCP promotes glycogen synthase kinase 3-dependent degradation of the Nrf2 trans
- Keap1: symbol KEAP1; levels 0-1. KEAP1   p21 [1,max] ; negative Fact : p21 interact with Nrf2 DLG domain, partially disrupting its association with Keap1, hence preventing the ubiquitination of Nrf2 and upregulating it. Confidence : 8/10  "Direct interaction between Nrf2 and p21(Cip1_WAF1) upregulates the Nrf2-mediated antioxidant response" "PGAM5 tethers a ternary complex containing Keap1 and Nrf2 to mitochondria." PMID : 18387606  p62 [1,max] ; negative Fact : p62 interact with Keap1 through its KIR motif. This interaction competitively disrupt the Keap1/Nrf2 interaction. Increase in p62 leads to stabilization of Nrf2. Conf
- GSK-3: symbol GSK3A; levels 0-1. GSK3A   Akt [1,max] ; negative S6K [1,max] ; negative "The PTEN-PI3K pathway: of feedbacks and cross-talks" PMID : 18794886
- Nqo1: symbol NQO1; levels 0-1. NQO1   Nrf2 [1,max] ; positive Fact : KO/rescue successif de la cascade p62/Keap1/Nrf2/Nqo1/P53 avec des siRNA et des expressions ectopic. Il y a bien un ARE dans le promoter de Nqo1. Nrf2 augmente l'expression de Nqo1. Organism : HCT116 Confidence : 7.5/10 "Persistent expression of Nqo1 by p62-mediated Nrf2 activation facilitates p53-dependent mitotic catastrophe" PMID : 21821009
- LKB1: symbol STK11; levels 0-1. STK11  Fact : LKB1 is phosphorilated by ATM during ROS (H2O2) exposure.  Organism : HEK293; MEF Confidence : 7.5 "ATM signals to TSC2 in the cytoplasm to regulate mTORC1 in response to ROS" PMID: 20160076
- ATM: levels 0-1. ATM  ROS_high [1,max] ; positive Fact : the ATM-dependant repression of mTOR_C1 is activated in a dose-depdant manner by ROS Organism : HEK293; MEF Confidence : 7.5 "ATM signals to TSC2 in the cytoplasm to regulate mTORC1 in response to ROS" PMID: 20160076
- Ulk_Complexe: symbol Ulk_C; levels 0-1. Atg13 [1,max] ; positive "Autophagy, mitochondria and oxidative stress: cross-talk and redox signalling" PMID : 22187934  FIP200 [1,max] ; positive "Self-consumption: the interplay of autophagy and apoptosis" PMID : 24401948  Ulk1 [1,max] ; positive "Autophagy, mitochondria and oxidative stress: cross-talk and redox signalling" PMID : 22187934
- p21_CDKN1A_waf1: symbol p21; levels 0-1. CDKN1A   p53 [1,max] ; positive Fact : p21 is upregulated by p53 Organism : N/A Confidence : 9.9/10 "p53-Dependent and independent expression of p21 during cell growth, differentiation, and DNA damage" PMID : 7774811  FOXO [1,max] ; positive Fact : Forkhead binding element in p21 promoter, closely matching the FOXO subfamily binding site. Mutation in this site cancel the response to TGFB of this promoter. FOXO bind to the promoter after TGFB stimulation. Increase of p21 after TGFB stimulation is dependent of the binding of FOXO on its promoter. Organism : Hacat; DU145; PC3; U87MG; human primar
- p53_nuclear: symbol TP53_nuc; levels 0-1. TP53   Nqo1 [1,max] ; positive Fact : KO/rescue successif de la cascade p62/Keap1/Nrf2/Nqo1/P53 avec des siRNA et des expressions ectopic. Il y a bien un ARE dans le promoter de Nqo1. Nrf2 augmente l'expression de Nqo1. Organism HCT116 Personnal comment : Paper speaks of increased stabilisation and action of p53, so no actual indication of the compartiment of p53. Confidence : 7.5/10 "Persistent expression of Nqo1 by p62-mediated Nrf2 activation facilitates p53-dependent mitotic catastrophe" PMID : 21821009  Mdm2 [1,max] ; negative Fact : Ubiquitinilation of p53 by Mdm2 "p53 and autophagy in c
- FOXO: levels 0-1. FOXO*  Akt [1,max] ; negative Fact : Akt phosphorilate FOXO, Preventing it from entering the nucleus (FOXO is a transcription factor). Organism : CCL39 Personnal comment : Fact backed up by numerous other publications. Confidence : 9/10 "Akt promotes cell survival by phosphorylating and inhibiting a Forkhead transcription factor" PMID : 15084259  TGFB [1,max] ; positive Fact : FOXO bind to the promoter of p21 after TGFB stimulation. the TGFB activation of FOXO is indirect and would actually be mediated by Smad3 and Smad4. Organism : Hacat; DU145; PC3; U87MG; human primary keratinocytes confide
- mTor_C1: symbol MTOR; levels 0-1. Starvation [1,max] ; negative  "Autophagy, mitochondria and oxidative stress: cross-talk and redox signalling"  Raptor [1,max] ; negative Fact : Phosphorilation of raptor by AMPK is necessary for the inhibition of mTOR kinase activity. Phosphorilated raptor coprecipitate with mTOR. Organism : HEK293, C2C12 Confidence : 8/10 "AMPK phosphorylation of raptor mediates a metabolic checkpoint" PMID : 18439900  RagD [1,max] ; positive Fact : The Rag proteins are likely to be activators of mTORC1. However, it seems that RagC is actually the key player, and interacts with raptor. Organism : HEK293 Pers
- Atg13: symbol ATG13; levels 0-1. ATG13   mTor_C [1,max] ; negative Fact : inhibiting phosphorilation of ATG13 "Autophagy, mitochondria and oxidative stress: cross-talk and redox signalling" PMID : 22187934 "Autophagy regulation by nutrient signaling" PMID: 24343578
- FIP200: symbol RB1CC1; levels 0-1. RB1CC1   p53_cyto [1,max] ; negative Fact : TP53 interacts with RB1CC1.  "Self-consumption: the interplay of autophagy and apoptosis" PMID : 24401948 "p53 inhibits autophagy by interacting with the human ortholog of yeast Atg17, RB1CC1/FIP200" PMID: 21775823
- p53_cyto: symbol TP53_cyto; levels 0-1. TP53  Mdm2 [1,max] ; negative Fact : Mdm2 permet l'ubiquitination de p53.  Organism : Mouse macrophages Personnal comment : L'inhibition de mdm2 entraine ainsi une augmentation de la forme cytosolique de p53 mais pas forcement de sa forme nucléaire. Confidence : 8.5/10 "Transcription factor Nrf2 maintains the basal expression of Mdm2: An implicationof the regulation of p53 signaling by Nrf2" PMID : 21211512 "p53 and autophagy in cancer: Guardian of the genome meets guardian of the proteome" PMID : 21112207  Nqo1 [1,max] ; positive Fact : Paper speaks of increased stabilisation and action of p5
- Ulk1: symbol ULK1; levels 0-1. ULK1   AMPK [1,max] ; positive "Autophagy, mitochondria and oxidative stress: cross-talk and redox signalling" PMID : 22187934  mTor_C [1,max] ; negative fact : inhibiting phosphorilation (ser757) "Role of AMPK-mTOR-Ulk1/2 in the Regulation of Autophagy: Cross Talk, Shortcuts, and Feedbacks" PMID : 22025673 "Autophagy regulation by nutrient signaling" PMID: 24343578  TRAF6 [1,max] ; positive Fact : The ubiquitinilation by TRAF6 on Lys63 increas the stability and activity of Ulk1. It also facilitate its self association Organism : HEK29; MEF Confidence : 8/10 "mTOR inhibits autophagy by control
- AMPK: symbol PRKA; levels 0-1. [CORRECTED 2026-09: Growth_factor clause sign inverted to !Growth_factor - the model's own citation (PMID 21613612, "Serum starvation: caveat emptor") describes AMPK activation under serum STARVATION, i.e. absence of growth factor, not its presence.] PRKA*  ATP_low [1,max] ; positive Fact : 2DG (respiratory chain uncoupling chemical) treatment induce the phosphorilation of AMPK, hence an increase of its activity. Organism : HEK293; C2C12 Personnal comment : The energy sensing role of AMPK is well documented and an broadly accepted fact. Confidence : 9/10 "TSC2 mediates cellular energy response
- PERK: symbol EIF2AK3; levels 0-1. [CORRECTED 2026-09: removed the unconditional MYC branch (unsourced - no PMID, unlike the ER_stress clause which has 3) - it made growth-factor-only conditions deterministically apoptotic via unconditional PERK/CHOP activation.] EIF2AK3   ER_stress [1,max] ; positive Fact : Er_stress activate EIF2AK3(PERK) "Calcium homeostasis and ER stress in control of autophagy in cancer cells" PMID: 25821797 "Nrf2-Keap1 defines a physiologically important stress response mechanism" PMID : 15519281 "Mechanisms of ER Stress-Mediated Mitochondrial Membrane Permeabilization" PMID: 20169117  cMyc [1,max] ; posi
- Raptor: symbol RPTOR; levels 0-1. RPTOR   AMPK [1,max] ; positive Fact : Raptor present an AMPK specific phosphorilation site. Activation of AMPK induce phosphorilation (activation) of raptor in-vivo. Organism : HEK293, C2C12 Confidence : 8/10 "AMPK phosphorylation of raptor mediates a metabolic checkpoint" PMID : 18439900  Ulk1 [1,max] ; negative "Role of AMPK-mTOR-Ulk1/2 in the Regulation of Autophagy: Cross Talk, Shortcuts, and Feedbacks" PMID : 22025673  RagA-B [1,max] ; positive Fact : RagA and B proteins, when bound with GTP, interact with raptor, hence recruting the mTor-Raptor complexe to the lysosome (Rag proteins are
- TSC2_C: symbol TSC2; levels 0-1. TSC2 /TSC1  AMPK [1,max] ; positive Fact : 2DG treatment (see AMPK node) induce TSC2 phosphorilation, but not when AMPK is knockdown. Also, TSC2 possesses AMPK phosphorilation sites. Personnal comment : Knock downs performed with siRNA. Confidence : 7/10 "TSC2 mediates cellular energy response to control cell growth and survival" PMID : 14651849  Akt [1,max] ; negative "The PTEN–PI3K pathway of feedbacks and cross-talks" PMID : 18794886  p53_nuc [1,max] ; positive Fact : TSC2 transcription upregulated by p53 "Regulation of autophagy by stress-responsive transcription factors" PMID : 23726895
- AMBRA1: levels 0-1. AMBRA1   Ulk1 [1,max] ; positive Fact : Phosphorilation by ULK1 detach AMBRA1 from its cytosqueleton docking site, hence recruiting it to the "Exocyst".  Organism : HEK293; MEF Confidence  : 7/10  mTor_C1 [1,max] ; negative Fact : inactivating phosphorilation by mTor_C1 on Ser52 Organism : HEK293; MEF Confidence  : 8/10 "mTOR inhibits autophagy by controlling ULK1 ubiquitylation, self-association and function through AMBRA1 and TRAF6" PMID : 23524951 "mTOR, AMBRA1, and autophagy : An intricate relationship" PMID : 23907135 "Role of AMPK-mTOR-Ulk1/2 in the Regulation of Autophagy: Cross Talk, S
- Mdm2: symbol MDM2; levels 0-1. MDM2  Nrf2 [1,max] ; positive Fact : Mdm2 possède un element ARE dans son premier intron. Son expression et son activité BASALE seulement sont corrélées avec l'expression de Nrf2. Organism : Mouse macrophages Confidence : 7.5/10 "Transcription factor Nrf2 maintains the basal expression of Mdm2: An implicationof the regulation of p53 signaling by Nrf2" PMID : 21211512  Akt [1,max] ; negative "The PTEN-PI3K pathway: of feedbacks and cross-talks" PMID : 18794886  p53_nuc [1,max] ; positive Fact : p53 is a transcription factor of Mdm2 "p53 and autophagy in cancer: Guardian of the genome meets guar
- Bcl2_BECN1_complexe: symbol BCL2_BECN1_C; levels 0-1. BCL2   p62 [1,max] ; negative Fact : p62 co-ip avec Bcl-2, l'expression protéique de LC3-II est corrélé avec elle de p62 Personnal comment : SiRNA knock downs et Co-ip non croisé (antiBcl-2 only) sur Hela et HEK293. Les knock down sont tout ou rien, on aurait aimé voir un gradient (Surtout que leur SiRNA semble totalement anhihiler l'expression de leur coble, ce qui est bizar pour du siRNA). Confidence : 4/10 "Bcl-2-dependent upregulation of autophagy by sequestosome 1/p62 in vitro" PMID : 23564079   Noxa [1,max] ; negative Bax [1,max] ; negative Puma [1,max] ; negative Fact : These factors co
- Beclin1: symbol BECN1; levels 0-1. BECN1   BCL2_C [1,max] ; negative "Self-consumption: the interplay of autophagy and apoptosis" PMID : 24401948  Ulk_C [1,max] ; positive Fact : Ulk-1 (and Ulk-2) phosphorilate Beclin-1 in amino-acid starvation conditions. This phosphorilation is critical for the production of PI3P by the Beclin-1_VPS34_Atg14L/UVRAG complexes at the forming phagophore. This phosphorilation only affect Beclin-1_VSP34_Atg14L/UVRAG complexes, but not Beclin-1_VPS34 complexes. Organism : Mouse Embrionic Fibroblast; C. Elegans Confidence : 8/10 "ULK1 induces autophagy by phosphorylating Beclin-1 and activating VPS34
- Akt: symbol AKT1; levels 0-1. AKT*  PIK3CA [1,max] ; positive PPP2RA [1,max] ; negative MTOR_C2 [1,max] ; positive "The PTEN–PI3K pathway of feedbacks and cross-talks" PMID : 18794886
- PI3K_C1: symbol PIK3CA; levels 0-1. PIK3CA   PTEN [1,max] ; negative PDGFRA-B [1,max] ; positive IRS1 [1,max] ; positive "The PTEN–PI3K pathway of feedbacks and cross-talks" PMID : 18794886  IKBKB [1,max] ; negative Fact : Direct inhibitory phosphorilation of the PIK3R1 subunit "Regulation of autophagy by stress-responsive transcription factors" PMID : 23726895  RAS [1,max] ; positive GAB [1,max] ; positive RTK [1,max] ; positive Fact : PI3K can be activated either by direct binding to activated RTK, binding to GAP, or by activated RAS. "RAS Interaction with PI3K: More Than Just Another Effector Pathway" PMID : 21779497
- RagA_and_B: symbol RRAGA; levels 0-1. RRAGA   AA_Starvation [1,max] ; positive AA [1,max] ; negative Fact : RagA and B proteins, when bound with GTP, interact with raptor, hence recruting the mTor-Raptor complexe to the lysosome (Rag proteins are bound to the lysosome), where mTor is activated (by Rheb). Rag are GTPases, so when they bound GTP, they lyse it to GDP then dissociate from it. It is uspected that Sestrins regulate the activation of mTor through RagA and B proteins because they prevent the dissociation of GDP from RagA and B, hence decreasing the Rag-GTP/Rag-GDP ratio (hence eventually inhibiting mTor_C1). The activity
- Atg14L: symbol ATG14; levels 0-1. ATG14  Beclin1 [1,max] ; positive Fact : Atg14L Must be in complexe with Beclin1 and VSP34 to recruit Beclin at the forming phagophore, hence allowing it to be phosphorilated by the Ulk complexe. Organism : Mouse Embrionic Fibroblast; C. Elegans Confidence : 8/10 "ULK1 induces autophagy by phosphorylating Beclin-1 and activating VPS34 lipid kinase" PMID : 23685627  FOXO [1,max] ; positive Fact : Transcription activation of ATG14 by FOXO1 "Regulation of autophagy by stress-responsive transcription factors" PMID : 23726895
- VPS34: symbol PIK3C3; levels 0-1. PIK3C3   Atg14L [1,max] ; positive Beclin1 [1,max] ; positive Fact : VPS34 produces PI3P specifically for the elongation of the autophagosome when in complexe with activated Beclin-1 and Atg14L Organism : Mouse Embrionic Fibroblast; C. Elegans Confidence : 8/10 "ULK1 induces autophagy by phosphorylating Beclin-1 and activating VPS34 lipid kinase" PMID : 23685627  KIAA0226 [1,max] ; negative UVRAG [1,max] ; positive "The Beclin 1-VPS34 complex--at the crossroads of autophagy and beyond" PMID : 20356743  Rab5 [1,max] ; positive "Maturation of autophagosomes and endosomes: A key role for Rab7" PM
- Rab7: symbol RAB7A; levels 0-1. RAB7A   UVRAG [1,max] ; positive "The Beclin 1-VPS34 complex--at the crossroads of autophagy and beyond" PMID : 20356743  Mon1_Ccz1_C [1,max] ; positive Fact : Mon1_Ccz1_C activate a GEF (VPS39 ?) of Rab7 and displaces Rabex5, thus inactivating Rab5. It also controls the localisation of Rab7 on the late endosomes (and autophagosomes ?). "Maturation of autophagosomes and endosomes: A key role for Rab7" PMID : 23220125
- UVRAG_Free: symbol UVRAG; levels 0-1. UVRAG  PIK3C3 [1,max] ; positive Fact : UVRAG interacts with PIK3C3 on the autophagosome membrane "Maturation of autophagosomes and endosomes: A key role for Rab7" PMID : 23220125
- PI3P: levels 0-1. VSP34 [1,max] ; positive Fact : VPS34 produces PI3P specifically for the elongation of the autophagosome when in complexe with activated Beclin-1 and Atg14L Organism : Mouse Embrionic Fibroblast; C. Elegans Confidence : 8/10 "ULK1 induces autophagy by phosphorylating Beclin-1 and activating VPS34 lipid kinase" PMID : 23685627
- LC3-II: symbol MAP1LC3A_II; levels 0-1. MAP1LC3A   LC3-I [1,max] ; positive Atg3 [1,max] ; positive Fact : Once LC3-1 is recruited to the PAS thanks to its interaction with Atg3, LC3-1 is lipidated (due to the high concentration of PE at the PAS). This lipidation is critical for the elongation of the forming phagophore.  "Dynamics and diversity in autophagy mechanisms: lessons from yeast" PMID : 19491929 "Biology and trafficking of ATG9 and ATG16L1, two proteins that regulate autophagosome formation" PMID : 23669359  PKA [1,max] ; negative Fact : PKA phosphorilate LC3 on Ser 12, preventing its lipidation. Organism : SH-SY5Y (mammal)
- Atg3: symbol ATG3; levels 0-1. ATG3  Atg7 [1,max] ; positive Atg16L_Atg5_Atg12 [1,max] ; positive Fact : Atg3 is bound to LC3-I thanks to Atg7. Then it interacts with Atg12 from the Atg5/Atg12Atg/16L complexe, hence it is dragged along with this complexe and recruit LC3-I to the PAS. "Biology and trafficking of ATG9 and ATG16L1, two proteins that regulate autophagosome formation" PMID : 23669359
- S6K: symbol RPS6KB1; levels 0-1. RPS6KB1   mTor_C [1,max] ; positive "The PTEN-PI3K pathway: of feedbacks and cross-talks" PMID : 18794886
- IRS1: levels 0-1. IRS1   S6K [1,max] ; negative "The PTEN-PI3K pathway: of feedbacks and cross-talks" PMID : 18794886  Insuline [1,max] ; positive Fact : IRS1 is activated by binding of insuline to its receptor "RAS Interaction with PI3K: More Than Just Another Effector Pathway" PMID : 21779497
- PTEN: levels 0-1. PTEN  ROCK [1,max] ; positive NEDD4-1 [1,max] ; negative "The PTEN–PI3K pathway of feedbacks and cross-talks" PMID : 18794886  p53_nuc [1,max] ; positive Fact : PTEN transcription upregulated by p53 "Regulation of autophagy by stress-responsive transcription factors" PMID : 23726895
- Autophago_synthesis: symbol Atphgo_form; levels 0-1. PI3P [1,max] ; positive "The Beclin 1-VPS34 complex--at the crossroads of autophagy and beyond" PMID : 20356743 LC3-II [1,max] ; positive "Dynamics and diversity in autophagy mechanisms: lessons from yeast" PMID : 19491929
- Autophagosome_maturation: symbol Atphgo_mat; levels 0-1. Rubicon [1,max] ; negative Rab7 [1,max] ; positive "The Beclin 1-VPS34 complex--at the crossroads of autophagy and beyond" PMID : 20356743
- Rheb: symbol RHEB; levels 0-1. RHEB   Akt [1,max] ; negative TSC2_C [1,max] ; negative "The PTEN-PI3K pathway: of feedbacks and cross-talks" PMID : 18794886
- FKBP38: symbol FKBP8; levels 0-1. FKBP8   Rheb [1,max] ; negative "The PTEN-PI3K pathway: of feedbacks and cross-talks" PMID : 18794886
- PP2A: symbol PPP2R; levels 0-1. PPP2R*  FOXO [1,max] ; positive Fact : direct inhibition by FOXO members "The PTEN–PI3K pathway of feedbacks and cross-talks" PMID : 18794886
- PDGFRA_and_B: symbol PDGFRA; levels 0-1. PDGFRA; PDGFRB   mTor_C [1,max] ; negative Fact: Transcriptionnal regulation "The PTEN–PI3K pathway of feedbacks and cross-talks" PMID : 18794886
- eIF4E: symbol EIF4E; levels 0-1. EIF4E   4EBP1 [1,max] ; negative "The PTEN–PI3K pathway of feedbacks and cross-talks" PMID : 18794886
- RhoA: symbol RHOA; levels 0-1. RHOA   PI3K_C1 [1,max] ; negative "The PTEN–PI3K pathway of feedbacks and cross-talks" PMID : 18794886
- ROCK: levels 0-1. ROCK*  RhoA [1,max] ; positive "The PTEN–PI3K pathway of feedbacks and cross-talks" PMID : 18794886
- NEDD4-1: symbol NEDD4; levels 0-1. NEDD4   PI3K_C1 [1,max] ; positive "The PTEN–PI3K pathway of feedbacks and cross-talks" PMID : 18794886
- 4E-BP1: symbol EIF4EBP1; levels 0-1. EIF4EBP1  mTor_C1 [1,max] ; positive "The PTEN–PI3K pathway of feedbacks and cross-talks" PMID : 18794886
- TRAF6: levels 0-1. TRAF6   AMBRA1 [1,max] ; positive Fact : AMBRA1 (when in complexe with Ulk1) interact with TRAF6, allowing Ulk1 ubiquitinilation on Lys 63 by TRAF6.  Organism : HEK293; MEF Confidence : 8/10 "mTOR inhibits autophagy by controlling ULK1 ubiquitylation, self-association and function through AMBRA1 and TRAF6" PMID : 23524951 "mTOR, AMBRA1, and autophagy : An intricate relationship" PMID : 23907135  A20 [1,max] ; negative Fact : A20 deubiquitinilated TRAF6, hence inhibiting it. Organism : HEK293; RAW 264.7 Confidence : 8/10 "TRAF6 and A20 regulate lysine 63-linked ubiquitination of Beclin-1 to con
- TFEB: levels 0-1. TFEB   mTor_C [1,max] ; negative "mTOR, AMBRA1, and autophagy : An intricate relationship" PMID : 23907135  MAP3K [1,max] ; negative Fact : Phosphorilation on S142 by MAP3K prevent TFEB from going into the nucleus "A Non-canonical MEK_ERK Signaling Pathway Regulates Autophagy via Regulating Beclin 1" PMID : 19520853
- cMyc: symbol MYC; levels 0-1. MYC  AMBRA1 [1,max] ; negative Fact : This is an indirect inhibition. AMBRA1 activate the specific dephosphorilation (inactivation) of cMyc by activating PP2A (a phosphatase, wich is specifically directed toward cMyc when activated by AMBRA1). Organism : HEK293; MEF Confidence : 6.5/10 "AMBRA1 links autophagy to cell proliferation and tumorigenesis by promoting c-Myc dephosphorylation and degradation" PMID : 25438055   GSK3A [1,max] ; negative MAP3K [1,max] ; positive http://arn.elte.hu/protein/P01106
- Mon1_Ccz1_C: symbol MON1A; levels 0-1. MON1A; CCZ1   PI3P [1,max] ; positive Fact : Hypothetically, MON1A binds to endosomes that have high PI3P concentration, allowing the Rab5/Rab7 transition by froming a complexe with Ccz1. "Maturation of autophagosomes and endosomes: A key role for Rab7" PMID : 23220125
- Atg16L_Atg5_Atg12: levels 0-1. PI3P [1,max] ; positive Fact : The formation of the Atg5/Atg12/Atg16L complexe (2:2:2 stochiometry) allow revealing the membrane interacting region of Atg5. Also, this complexe seems to be attracted to the PI3P produced by the VSP34 at the PAS. "Biology and trafficking of ATG9 and ATG16L1, two proteins that regulate autophagosome formation" PMID : 23669359  IKBKB [1,max] ; positive Fact : transactivation of ATG5 stimulated by IKBKB (indepedant of RELA) "Regulation of autophagy by stress-responsive transcription factors" PMID : 23726895  FOXO [1,max] ; positive Fact : Transcription activation o
- NFκB: symbol NFkappaB; levels 0-1. I_kappa_B [1,max] ; negative "KrasG12D-Induced IKK2_β_NF-κB Activation by IL-1α and p62 Feedforward Loops Is Required for Development of Pancreatic Ductal Adenocarcinoma" PMID : 22264792
- IKBKB: levels 0-1. [CORRECTED 2026-09: added TNF_R_or_DR as an alternative activator - TNFR/death-receptor engagement activates IKK independently of the autophagy TRAF6 branch (Micheau & Tschopp 2003).] IKBKB   TRAF6 [1,max] ; positive "KrasG12D-Induced IKK2_β_NF-κB Activation by IL-1α and p62 Feedforward Loops Is Required for Development of Pancreatic Ductal Adenocarcinoma" PMID : 22264792
- IκB: symbol NFKBIA; levels 0-1. IKK2 [1,max] ; negative "KrasG12D-Induced IKK2_β_NF-κB Activation by IL-1α and p62 Feedforward Loops Is Required for Development of Pancreatic Ductal Adenocarcinoma" PMID : 22264792
- Autop_digestion: levels 0-1
- pRB: levels 0-1. p21 [1,max] ; positive Fact : p21 inhibit the cyclin dependent kinase that inhibit pRB "p53 and autophagy in cancer: guardian of the genome meets guardian of the proteome" PMID : 21112207
- Cell_cycle: levels 0-1. pRB [1,max] ; negative Fact : As long as pRB is active, the cell cycle is reversibly stopped. "p53 and autophagy in cancer: guardian of the genome meets guardian of the proteome" PMID : 21112207
- Bax: symbol BAX; levels 0-1. NFkappaB [1,max] ; negative Fact : downregulation of transcription by NFkappaB "Regulation of autophagy by stress-responsive transcription factors" PMID : 23726895  BCL2 [1,max] ; negative Fact : BCL2 prevent the pro-apoptotic activity of other Bcl-2 like proteins (BAX and BAK) "Apoptosis Regulation at the Mitochondrial Outer Membrane" PMID: 24453042  BCL2L11 [1,max] ; positive Fact : Simple depletion of BCL-2 isn't enough to induce MOMP. BAX must also be activated by Bim or Bid in order to trigger MOMP. BID [1,max] ; positive Fact : BID is cleaved by caspase 8, and its cleaved form can activa
- Puma: symbol BBC3; levels 0-1. Atphgo_mat [1,max] ; negative Fact : When autophagy increase, BBC3 level decrease "Autophagy controls the kinetics and extent of mitochondrial apoptosis by regulating PUMA levels" PMID: 24685133  mRNA_BBC3 [1,max] ; positive "Sp1 is involved in H2O2-induced PUMA gene expression and apoptosis in colorectal cancer cells" PMID: 18811981 "Sp1 and p73 activate PUMA following serum starvation" PMID: 18579560
- Mitoch permeability: symbol MOMP; levels 0-1. Bax [1,max] ; positive "Apoptosis Regulation at the Mitochondrial Outer Membrane" PMID : 24453042 "BH3-only proteins: a 20-year stock-take" PMID: 25565426  cMyc [1,max] ; positive Fact : cMyc seems to induce the release of Cyt_c through MOMP in a Bid dependent manner. "Self-consumption: the interplay of autophagy and apoptosis" PMID : 24401948  PARKIN [1,max] ; negative VPS34 [1,max] ; negative Ulk_C [1,max] ; negative LC3-II [1,max] ; negative Fact : PARKIN target the defective mitochondry for mitophagy, hence removing it for the cytoplasm. "Self-consumption: the interplay of autophagy and ap